Organism: Homo sapiens

Complexes listed under this subunit:
[this subunit], TELO2 [PDB, SPIKE; PDB:7f4u]
TTT complex: [this subunit], TTI2, TELO2 [ComplexPortal; PMID 20810650, 14755292]

Subunit: TTI1